Curated chemical-gene interactions, Comparative Toxicogenomics Database
Organism: Alligator mississippiensis

The compound results in increased expression of mRNA:
- ESR2 (PMID 16713641)

Compound: Rifampin (MeSH D012293)
